EC 3.1.1.4: phospholipase A2 (BRENDA) (part 12 of 22)
Reaction: phosphatidylcholine + H2O = 1-acylglycerophosphocholine + a carboxylate

Protein in Bos taurus: cow [Akiba 1998]; studied in [Yang 1996, Hada 1993, Paglin 1993, Hanasaki 1992, Donne-Op den Kelder 1983, Shin 2002, Farooqui 2000, Rose 2006, Burke 2009a]; PLA2G1B (P00593) [Sekar 2003, Kanaujia 2008, Nirmal 2008, Seroussi 2018]; PRDX6 (O77834) [Fisher 2018]
Natural substrates and products in Bos taurus: phospholipids + H2O -> ? [Akiba 1998, Hada 1993, Donne-Op den Kelder 1983]; phospholipids + H2O -> ? (influence on platelet aggregation) [Yang 1996, Paglin 1993]; phospholipids + H2O -> ? (eicosanoids) [Yang 1996]; phospholipids + H2O -> ? (inflammatory diseases) [Yang 1996, Hanasaki 1992]; plasmalogen + H2O -> ? [Yang 1996]; phospholipids + H2O -> ? (release of arachidonic acid: biosynthesis of leucotrienes, thromboxans and prostaglandins) [Paglin 1993]; enzyme is responsible for Ca2+-dependent release of arachidonic acid from red blood cells [Shin 2002]; phospholipase A2 hydrolyzes phospholipids at the sn-2 position to cleave the fatty-acid ester bond of L-glycerophospholipids. The catalytic dyad, formed by residues Asp99 and His48, along with a nucleophilic water molecule is responsible for enzyme hydrolysis [Kanaujia 2008]; the phospholipase A2 superfamily consists of many different groups of enzymes that catalyze the hydrolysis of the sn-2 ester bond in a variety of different phospholipids, products of the hydrolysis of the sn-2 ester bond of phospholipid are a free fatty acid and lysophospholipid [Burke 2009a]
Substrates and products in Bos taurus: 1,2-dipalmitoyl-phosphatidylcholine + H2O -> 1-palmitoyl-glycerophosphorylcholine + palmitic acid [Akiba 1998]; 1-O-hexadecyl-2-arachidonyl-glycero-3-phosphocholine + H2O -> 1-O-hexadecyl-glycero-3-phosphocholine + arachidonic acid [Akiba 1998]; 1-palmitoyl-2-arachidonoylphosphatidylcholine + H2O -> 1-palmitoyl-glycerophosphorylcholine + arachidonic acid [Akiba 1998, Paglin 1993]; oxidized phosphatidylcholines + H2O -> 1-acylglycerophosphocholine + oxidized fatty acids (oxidized 1-palmitoyl-2-arachidonoylphosphatidylcholine for substrate) [Akiba 1998]; phosphatidylcholine + H2O -> 1-acylglycerophosphocholine + fatty acid [Akiba 1998]; ethanolamine plasmalogen + H2O -> lysoplasmalogen + fatty acid [Yang 1996]; 1,2-diheptanoyl-sn-glycero-3-phophorylcholine + H2O -> 1-heptanoyl-sn-glycero-3-phophorylcholine + heptanoate [Hada 1993]; 1-palmitoyl-2-oleoylphosphatidylcholine + H2O -> 1-palmitoyl-glycerophosphocholine + oleic acid [Paglin 1993]; 1,2-dioctanoyl-sn-glycero-3-phosphocholine + H2O -> 1-octanoyl-sn-glycero-3-phosphocholine + octanoate [Donne-Op den Kelder 1983]; 1,2-dipalmitoyl-sn-glycero-3-phosphocholine + H2O -> 1-palmitoyl-sn-glycero-3-phosphocholine + palmitic acid [Shin 2002]; 1-palmitoyl-2-linoleoyl-sn-glycero-3-phosphocholine + H2O -> 1-palmitoyl-sn-glycero-3-phosphocholine + linolic acid [Shin 2002]; 1-stearoyl-2-arachidonoyl-sn-glycero-3-phosphocholine + H2O -> 1-stearoyl-sn-glycero-3-phosphocholine + arachidonic acid (preferred substrate) [Shin 2002]; 1-stearoyl-2-arachidonoyl-sn-glycero-3-phosphocholine + H2O -> 1-stearoyl-sn-glycero-3-phosphocholine + arachidonic acid (good substrate) [Farooqui 2000]; 1-stearoyl-2-arachidonoyl-sn-glycero-3-phosphoethanolamine + H2O -> 1-stearoyl-sn-glycero-3-phosphoethanolamine + arachidonic acid [Farooqui 2000]; 1-stearoyl-2-arachidonoyl-sn-glycero-3-phosphoinositol + H2O -> 1-stearoyl-sn-glycero-3-phosphoinositol + arachidonic acid [Farooqui 2000]; DBPA + H2O -> ? (fluorogenic Dabcyl- and BODIPY-containing phospholipd-analogue) [Rose 2006]; DBPC + H2O -> ? (fluorogenic Dabcyl- and BODIPY-containing phospholipd-analogue) [Rose 2006]; DBPE + H2O -> ? (fluorogenic Dabcyl- and BODIPY-containing phospholipd-analogue) [Rose 2006]; DBPG + H2O -> ? (fluorogenic Dabcyl- and BODIPY-containing phospholipd-analogue) [Rose 2006]; preference of substrates in decreasing order: phosphatidylglycerols, phosphatidylethanolamines, phosphatidylcholines, phosphatidic acids [Rose 2006]; the secretory isozyme has a catalytic dyad formed by Asp99 and His48 [Kanaujia 2008]
Substrates and products in Bos taurus: the lysosomal isozyme PLA2 contains a Ser-His-Asp catalytic triad [Burke 2009a]; 1,2-dipalmitoyl-sn-phosphatidylcholine + H2O -> 1-palmitoyl-sn-phosphatidylcholine + palmitate (the catalytic site for aiPLA2 activity is an S32-H26-D140 triad) [Fisher 2018]
Metals and ions in Bos taurus: Ca2+ [Akiba 1998, Hada 1993, Paglin 1993]; Ca2+ (two Ca2+ binding sites, first Ca2+ is strongly bound and essential for enzyme activity, the second binds more weakly and improves the enzymes affinity for lipid-water interfaces) [Donne-Op den Kelder 1983]; Ca2+ (residue Asp49 in the calcium-binding loop is essential for controlling binding of the calcium ion and catalytic action of phospholipase A2) [Kanaujia 2008]; Ca2+ (essential for catalysis and substrate binding) [Nirmal 2008]; Ca2+-independent enzyme [Fisher 2018]
Activators (+) in Bos taurus: Triton X-100 (plasmalogen-specific PLA2, activating) [Yang 1996]; PLA2-I-binding protein (190000 Da on SDS-PAGE, regulatory function suggested) [Hanasaki 1992]
Inhibitors (-) in Bos taurus: 1-hexadecyl-3-trifluoroethylglycero-sn-2-phosphomethanol (MJ33, competitive inhibitor) [Akiba 1998]; 3,4-dichloroisocoumarin [Akiba 1998]; anti-peptide antibody [Akiba 1998]; Diethyl p-nitrophenyl phosphate [Akiba 1998]; diisopropyl fluorophosphate [Akiba 1998]; phenylmethylsulfonyl fluoride [Akiba 1998]; Ag+ (plasmalogen-specific PLA2) [Yang 1996]; ATP (plasmalogen-specific PLA2) [Yang 1996]; chondroitin sulfate (plasmalogen-specific PLA2) [Yang 1996]; citrate (plasmalogen-specific PLA2) [Yang 1996]; Cowper's gland mucin (plasmalogen-specific PLA2) [Yang 1996]; DTNB (plasmalogen-specific PLA2) [Yang 1996]; Fe3+ (plasmalogen-specific PLA2) [Yang 1996]; fetuin (plasmalogen-specific PLA2) [Yang 1996]; ganglioside GM1 (plasmalogen-specific PLA2) [Yang 1996]; ganglioside GM3 (plasmalogen-specific PLA2) [Yang 1996]; heparan sulfate (plasmalogen-specific PLA2) [Yang 1996]; heparin (plasmalogen-specific PLA2) [Yang 1996]; Hg2+ (plasmalogen-specific PLA2) [Yang 1996]; hyaluronic acid (plasmalogen-specific PLA2) [Yang 1996]; iodoacetate (plasmalogen-specific PLA2) [Yang 1996]; mucin (plasmalogen-specific PLA2) [Yang 1996]; N-acetylneuraminic acid (plasmalogen-specific PLA2) [Yang 1996]; N-ethylmaleimide (plasmalogen-specific PLA2) [Yang 1996]; octylglucoside (plasmalogen-specific PLA2) [Yang 1996]; phosphate (plasmalogen-specific PLA2) [Yang 1996]; sodium deoxycholate (plasmalogen-specific PLA2) [Yang 1996]; sulfate (plasmalogen-specific PLA2) [Yang 1996]; taurocholate (plasmalogen-specific PLA2) [Yang 1996]; 7-chloro-6-[4-(diethylamino)phenyl]-5,8-quinolinedione (competitive inhibitor) [Shin 2002]; 5,5'-dithiobis-(2-nitrobenzoic acid) (can be reversed by dithiothreitol) [Farooqui 2000]; arachidonoyl trifluoromethyl ketone [Farooqui 2000]; iodoacetamide (can be reversed by dithiothreitol) [Farooqui 2000]; methyl arachidonyl fluorophosphonate [Farooqui 2000]; acalyphin (from Acalypha indica, shows interaction with the amino acids at the active site of PLA2, interacts also with the Ca2+ ion in the active site of PLA2) [Nirmal 2008]; aplysulphurin A (from Aplysilla sp., shows interaction with the amino acids at the active site of PLA2, interacts also with the Ca2+ ion in the active site of PLA2) [Nirmal 2008]; chlorogenic acid (from Achillea millefolium, shows interaction with the amino acids at the active site of PLA2) [Nirmal 2008]; curcumin (from Curcuma longa, shows interaction with the amino acids at the active site of PLA2) [Nirmal 2008]
Inhibitors (-) in Bos taurus: gracilin A (from Aplysilla sp., shows interaction with the amino acids at the active site of PLA2, interacts also with the Ca2+ ion in the active site of PLA2) [Nirmal 2008]; stigmasterol (from Achillea millefolium, shows interaction with the amino acids at the active site of PLA2) [Nirmal 2008]; tectoridin (from Belamcanda chinensis, shows interaction with the amino acids at the active site of PLA2) [Nirmal 2008]; diethyl 4-nitrophenyl phosphate [Fisher 2018]; no inhibition by bromoenol lactone [Fisher 2018]
Ki in Bos taurus: 0.13 mM for 7-chloro-6-[4-(diethylamino)phenyl]-5,8-quinolinedione (pH 7.5) [Shin 2002]; 0.015 mM for 5,5'-dithiobis-(2-nitrobenzoic acid) [Farooqui 2000]; 0.1 mM for iodoacetamide [Farooqui 2000]; 3.3 mM for methyl arachidonyl fluorophosphonate [Farooqui 2000]; 5 mM for arachidonoyl trifluoromethyl ketone [Farooqui 2000]
KM in Bos taurus: 0.04 mM for ethanolamine plasmalogen [Yang 1996]; 1.12 mM for 1,2-diheptanoyl-sn-glycero-3-phophorylcholine (micellar substrate) [Hada 1993]; 1.4 mM for 1,2-diheptanoyl-sn-glycero-3-phophorylcholine (micellar substrate, enzyme saturated with Ca2+) [Hada 1993]; 5.13 mM for 1,2-diheptanoyl-sn-glycero-3-phophorylcholine (monodispersed substrate) [Hada 1993]; 0.0139 mM for 1-stearoyl-2-arachidonoyl-sn-glycero-3-phosphocholine (pH 7.5) [Shin 2002]
kcat in Bos taurus: 4.6 s-1 for 1,2-diheptanoyl-sn-glycero-3-phosphorylcholine (monodispersed substrate) [Hada 1993]; 43.3 s-1 for 1,2-diheptanoyl-sn-glycero-3-phosphorylcholine (micellar substrate) [Hada 1993]
Specific activity in Bos taurus: 0.027 µmol/min/mg (acidic iPLA2, substrate: 1-O-hexadecyl-2-arachidonoyl-glycero-3-phosphocholine) [Akiba 1998]; 0.064 µmol/min/mg (acidic iPLA2, substrate: 1-palmitoyl-2-arachidonylphosphatidylcholine or 1,2-dipalmitoyl-phosphatidylcholine) [Akiba 1998]; 0.065 µmol/min/mg (acidic iPLA2, substrate: oxidized 1-palmitoyl-2-arachidonylphosphatidylcholine) [Akiba 1998]; 0.08 µmol/min/mg (acidic iPLA2, pH 4.0, Ca2+-free medium, substrate: 1,2-dipalmitoyl-phosphatidylcholine) [Akiba 1998]; 0.0000115 µmol/min/mg (particulate associated hormonally regulated PLA2, substrate: 1-palmitoyl-2-arachidonylphosphatidylcholine, mixed micelles with Triton X-100) [Paglin 1993]; 0.0000538 µmol/min/mg (particulate associated hormonally regulated PLA2, substrate: micellar 1-palmitoyl-2-arachidonylphosphatidylcholine) [Paglin 1993]; 2725 µmol/min/mg (pH8, micellar 1,2-dioctanoyl-sn-glycero-3-phosphocholine, 2.0 mM Ca2+) [Donne-Op den Kelder 1983]; 2910 µmol/min/mg (pH6, micellar 1,2-dioctanoyl-sn-glycero-3-phosphocholine, 8.1 mM Ca2+) [Donne-Op den Kelder 1983]; 0.0056 µmol/min/mg [Shin 2002]; synthesis of fluorogenic substrate analogues for rapid determination of head group modification on cell signaling [Rose 2006]
Function in Bos taurus: physiological function (the enzyme has important physiological roles in the turnover (synthesis and degradation) of lung surfactant phospholipids, in the repair of peroxidized cell membranes, and in the activation of NADPH oxidase type 2) [Fisher 2018]
Localisation in Bos taurus: cytoplasm [Akiba 1998, Yang 1996, Paglin 1993]; particle-bound [Paglin 1993]; cytosol [Shin 2002, Fisher 2018]; extracellular [Kanaujia 2008]; lysosome (lysosomal PLA2 isozyme) [Burke 2009a]; membrane (binding of the GIVA PLA2 to the membrane is mediated through three mechanisms: Ca2+ mediated translocation, binding of secondary lipid messengers, and phosphorylation) [Burke 2009a]; lysosome (and lysosomal-related organelles) [Fisher 2018]
Source tissue in Bos taurus: lung [Akiba 1998]; brain [Yang 1996, Farooqui 2000]; pancreas [Hada 1993, Donne-Op den Kelder 1983, Sekar 2003, Rose 2006, Kanaujia 2008, Nirmal 2008, Seroussi 2018]; endothelial cell (from pulmonary artery) [Paglin 1993]; erythrocyte [Shin 2002]; brain (lysosomal PLA2 isozyme) [Burke 2009a]
Post-translational modification in Bos taurus: glycoprotein (lysosomal isozyme) [Burke 2009a]
Variants in Bos taurus: K53M/K56M/K120M (crystal structure is similar to wild-type enzyme) [Sekar 2003]; D49K (site-directed mutagenesis, the tertiary structures of the active site mutant is similar to that of the trigonal recombinant enzyme, but the mutant lacks a Ca2+ in the active site. Molecular-dynamics simulation, proton transfer is not possible from the catalytic water to the mutated residue) [Kanaujia 2008]; D49N (site-directed mutagenesis, the tertiary structures of the active site mutant is similar to that of the trigonal recombinant enzyme, but the mutant lacks a Ca2+ in the active site. Molecular-dynamics simulation, proton transfer is not possible from the catalytic water to the mutated residue) [Kanaujia 2008]; H48N (site-directed mutagenesis, the tertiary structures of the active site mutant is similar to that of the trigonal recombinant enzyme. Molecular-dynamics simulation, proton transfer is not possible from the catalytic water to the mutated residue) [Kanaujia 2008]
Subunits in Bos taurus: wild-type and mutant structure analysis and comparison, molecular-dynamics simulation, overview [Kanaujia 2008]
Molecular weight in Bos taurus: 29000 Da [Akiba 1998]; 39000 Da [Yang 1996]; 13800 Da [Hada 1993]; 103000 Da (centrifugation in sucrose density gradients) [Paglin 1993]; 13750 Da (amino acid composition analysis) [Donne-Op den Kelder 1983]; 42000 Da (gel filtration) [Shin 2002]; 110000 Da (gel filtration) [Farooqui 2000]
pH optimum in Bos taurus: 4 (at pH 7.4 or 8.5 the activity of acidic iPLA2 decreased above 97%) [Akiba 1998]; 7.4 [Yang 1996]; 7.5-8.5 (higher activity at pH 8.5, barely detectable activity at pH 5 or 6) [Paglin 1993]; 8 [Farooqui 2000]
pI in Bos taurus: 3.9 (isoelectric focusing) [Shin 2002]
Thermal stability in Bos taurus: 60 °C (complete inactivation after 1h) [Farooqui 2000]
Stability in Bos taurus: octyl glucoside, selective solubilization of hormonally regulated PLA2, stable [Paglin 1993]
Storage in Bos taurus: -70°C, for up to 2 weeks without loss of activity [Paglin 1993]; -80°C, 85% loss of activity in 1 week [Farooqui 2000]
Crystal structure in Bos taurus: triple mutant K53M/K56M/K120M, hanging drop vapor diffusion method [Sekar 2003]; recombinant wild-type and mutant enzymes, 0.005 ml of 15 mg/ml protein in 50 mM Tris-HCl buffer, pH 7.2, and 5.0 mM CaCl2, is mixed with 0.002 ml of 50% v/v 2-methyl-2,4-pentanediol and equilibrated against 60% v/v 2-methyl-2,4-pentanediol in 0.5 ml reservoir solution, hanging drop vapour diffusion method at room temperature, X-ray diffraction structure determination and analysis at 1.9 A resolution [Kanaujia 2008]
Purification in Bos taurus: partial purification, 176fold [Akiba 1998]; column chromatography [Hada 1993]; subcellular fractionation [Paglin 1993]; lysosomal cPLA2 isozyme from brain [Burke 2009a]
Application in Bos taurus: drug development (herbal compounds (acalyphin, chlorogenic acid, stigmasterol, curcumin and tectoridin) and marine compounds (gracilin A and aplysulphurin A) show favorable interactions with the amino acid residues at the active site of PLA2, thereby substantiating their proven efficacy as anti-inflammatory compounds and antidotes) [Nirmal 2008]; pharmacology (application of pancreatic phospholipase A2 for treatment of bovine mastitis) [Seroussi 2018]
Names used in Bos taurus: PLA2 [Kanaujia 2008, Burke 2009a, Nirmal 2008]; secretory PLA2s [Kanaujia 2008]; ACS [Burke 2009a]; Ca2+-independent iPLA2 [Burke 2009a]; cytosolic cPLA2 [Burke 2009a]; lipoprotein-associated PLA2 [Burke 2009a]; LLPL [Burke 2009a]; Lp-PLA2 [Burke 2009a]; Lpla2 [Burke 2009a]; lysosomal PLA2 [Burke 2009a]; secreted sPLA2 [Burke 2009a]; phospholipase A2 [Nirmal 2008]; aiPLA2 [Fisher 2018]; peroxiredoxin 6 [Fisher 2018]; Prdx6 [Fisher 2018]; PLA2G1B [Seroussi 2018]

Protein in Arabidopsis thaliana: PLA2-GAMMA (Q9M0D7) [Bahn 2003]; AtPLA I; AtPLA IIA [Holk 2002]; PLA2-ALPHA (Q8S8N6) [Ryu 2005, Fisher 2018]; studied in [Mansfeld 2007]
Substrates and products in Arabidopsis thaliana: 1-palmitoyl-2-linoleoylphosphatidylcholine + H2O -> 1-palmitoyl-glycerophosphorylcholine + linolic acid [Bahn 2003]; 1-palmitoyl-2-palmitoylphosphatidylcholine + H2O -> 1-palmitoyl-glycerophosphorylcholine + palmitic acid [Bahn 2003]; activity is slightly higher when the acyl group of phosphatidylcholine is a linoleoyl group rather than a palmitoyl group at the sn-2 position [Bahn 2003]; 1,2-bis-(4,4-difluoro-5,7-dimethyl-4-bora-3a,4a-diaza-s-indacene-3-undecanoyl)-sn-glycero-3-phosphocholine + H2O -> 1-(4,4-difluoro-5,7-dimethyl-4-bora-3a,4a-diaza-s-indacene-3-undecanoyl)-sn-glycero-3-phosphocholine + 4,4-difluoro-5,7-dimethyl-4-bora-3a,4a-diaza-s-indacene-3-undecanoic acid (fluorescent substrate) [Holk 2002]; phosphatidylcholine + H2O -> 1-acylglycerophosphocholine + fatty acid [Holk 2002]; 1,2-dipalmitoyl-phosphatidylcholine + H2O -> 1-palmitoyl-glycerophosphocholine + palmitate (in sn-2 position, linoleate is preferred over palmitate) [Ryu 2005]; 1-palmitoyl-2-linoleoyl-phosphatidylcholine + H2O -> 1-palmitoyl-sn-glycerophosphocholine + linoleate (in sn-2 position, linoleate is preferred over palmitate) [Ryu 2005]; 1,2-diacyl-sn-glycero-3-phosphate + H2O -> 1-acyl-sn-glycero-3-phosphate + a carboxylate (substrate from soybean) [Mansfeld 2007]; 1,2-diacyl-sn-glycero-3-phospho-(1-D-myo-inositol) + H2O -> 1-acyl-sn-glycero-3-phospho-(1-D-myo-inositol) + a carboxylate (substrate from soybean) [Mansfeld 2007]; 1,2-diacyl-sn-glycero-3-phosphocholine + H2O -> 1-acyl-sn-glycero-3-phosphocholine + a carboxylate (substrate from soybean) [Mansfeld 2007]; 1,2-didecanoyl-sn-glycero-3-phosphocholine + H2O -> 1-decanoyl-sn-glycero-3-phosphocholine + decanoate [Mansfeld 2007]; 1,2-diheptanoyl-sn-glycero-3-phosphocholine + H2O -> 1-heptanoyl-sn-glycero-3-phosphocholine + heptanoate [Mansfeld 2007]; 1,2-dihexanoyl-sn-glycero-3-phosphocholine + H2O -> 1-hexanoyl-sn-glycero-3-phosphocholine + hexanoate (low activity) [Mansfeld 2007]; 1,2-dilauroyl-sn-glycero-3-phosphocholine + H2O -> 1-lauroyl-sn-glycero-3-phosphocholine + laurate [Mansfeld 2007]; 1,2-dilinoleoyl-sn-glycero-3-phosphocholine + H2O -> 1-linoleoyl-sn-glycero-3-phosphocholine + linoleoate [Mansfeld 2007]; 1,2-dimyristoyl-sn-glycero-3-phosphocholine + H2O -> 1-myristoyl-sn-glycero-3-phosphocholine + myristate [Mansfeld 2007]; 1,2-dioctanoyl-sn-glycero-3-phosphocholine + H2O -> 1-octanoyl-sn-glycero-3-phosphocholine + octanoate [Mansfeld 2007]; 1,2-dioleoyl-sn-glycero-3-phosphocholine + H2O -> 1-oleoyl-sn-glycero-3-phosphocholine + oleate (preferred substrate) [Mansfeld 2007]
Substrates and products in Arabidopsis thaliana: 1,2-dioleoyl-sn-glycero-3-phosphoethanolamine + H2O -> 1-oleoyl-sn-glycero-3-phosphoethanolamine + oleate [Mansfeld 2007]; 1,2-dioleoyl-sn-glycero-3-phosphorac-(1-glycerol) + H2O -> 1-oleoyl-sn-glycero-3-phosphorac-(1-glycerol) + oleate [Mansfeld 2007]; 1,2-dioleoyl-sn-glycero-3-phosphoserine + H2O -> 1-oleoyl-sn-glycero-3-phosphoserine + oleate [Mansfeld 2007]; 1,2-dipalmitoyl-sn-glycero-3-phosphocholine + H2O -> 1-palmitoyl-sn-glycero-3-phosphocholine + palmitate [Mansfeld 2007]; 1-oleoyl-2-palmitoyl-sn-glycero-3-phosphocholine + H2O -> 1-oleoyl-sn-glycero-3-phosphocholine + palmitate [Mansfeld 2007]; 1-oleoyl-2-stearoyl-sn-glycero-3-phosphocholine + H2O -> 1-oleoyl-sn-glycero-3-phosphocholine + stearate [Mansfeld 2007]; 1-palmitoyl-2-linoleoyl-sn-glycero-3-phosphocholine + H2O -> 1-palmitoyl-sn-glycero-3-phosphocholine + linoleate [Mansfeld 2007]; 1-palmitoyl-2-oleoyl-sn-glycero-3-phospho-rac-(1-glycerol) + H2O -> 1-palmitoyl-sn-glycero-3-phospho-rac-(1-glycerol) + oleate [Mansfeld 2007]; 1-palmitoyl-2-oleoyl-sn-glycero-3-phosphocholine + H2O -> 1-palmitoyl-sn-glycero-3-phosphocholine + oleate [Mansfeld 2007]; substrate specificity, overview, substrate application in micelles, no activity with 1-palmitoyl-2-arachidonoyl-sn-glycero-3-phosphocholine, AtsPLA2-alpha prefers zwitterionic phospholipids, and shows lower activity toward anionic phospholipids, in substrates with two identical fatty acid chains, AtsPLA2-alpha shows optimum activity toward phospholipids with decanoyl groups, in substrates with palmitoyl groups in sn-1 position, acyl chains with higher degree of unsaturation in sn-2 position are preferred, excluding arachidonic acid, overview [Mansfeld 2007]; 1,2-dipalmitoyl-sn-phosphatidylcholine + H2O -> 1-palmitoyl-sn-phosphatidylcholine + palmitate (the catalytic site for aiPLA2 activity is an S32-H26-D140 triad) [Fisher 2018]
Metals and ions in Arabidopsis thaliana: Ca2+ (requirement, optimal concentration: 10 mM) [Bahn 2003]; Ca2+ [Ryu 2005]; Ca2+ (activates) [Mansfeld 2007]; Ca2+-independent enzyme [Fisher 2018]
Inhibitors (-) in Arabidopsis thaliana: 5,8,11,14-Eicosatetraynoic acid [Holk 2002]; arachidonoyltrifluoromethyl ketone [Holk 2002]; arachidonyltrifluoromethyl ketone [Holk 2002]; nordihydroguaiaretic acid [Holk 2002]; palmitoyltrifluoromethyl ketone [Holk 2002]; tetrahydro-3-(1-naphthalenyl)-2H-pyran-2-one [Holk 2002]; dithiothreitol [Ryu 2005]; EDTA [Mansfeld 2007]; diethyl 4-nitrophenyl phosphate [Fisher 2018]; no inhibition by bromoenol lactone [Fisher 2018]
Ki in Arabidopsis thaliana: 0.000025 mM for arachidonyltrifluoromethyl ketone [Holk 2002]; 0.000025 mM for arachidonoyltrifluoromethyl ketone [Holk 2002]; 0.00003 mM for palmitoyltrifluoromethyl ketone [Holk 2002]; 0.0002 mM for tetrahydro-3-(1-naphthalenyl)-2H-pyran-2-one [Holk 2002]; 0.0015 mM for nordihydroguaiaretic acid [Holk 2002]; 0.003 mM for 5,8,11,14-Eicosatetraynoic acid [Holk 2002]
KM in Arabidopsis thaliana: 0.12 mM for 1,2-dioctanoyl-sn-glycero-3-phosphocholine (pH 8.5, 37°C, recombinant AtsPLA2-alpha) [Mansfeld 2007]; 0.94 mM for 1,2-dihexanoyl-sn-glycero-3-phosphocholine (pH 8.5, 37°C, recombinant AtsPLA2-alpha, substrate below critical micelle concentration) [Mansfeld 2007]; 3.85 mM for 1,2-dihexanoyl-sn-glycero-3-phosphocholine (pH 8.5, 37°C, recombinant AtsPLA2-alpha, substrate in presence of 2 M NaCl) [Mansfeld 2007]; 3.92 mM for 1,2-diheptanoyl-sn-glycero-3-phosphocholine (pH 8.5, 37°C, recombinant AtsPLA2-alpha) [Mansfeld 2007]; 13.85 mM for 1,2-dihexanoyl-sn-glycero-3-phosphocholine (pH 8.5, 37°C, recombinant AtsPLA2-alpha, substrate above critical micelle concentration) [Mansfeld 2007]
kcat in Arabidopsis thaliana: 0.53 s-1 for 1,2-dihexanoyl-sn-glycero-3-phosphocholine (pH 8.5, 37°C, recombinant AtsPLA2-alpha, substrate below critical micelle concentration) [Mansfeld 2007]; 1.71 s-1 for 1,2-dihexanoyl-sn-glycero-3-phosphocholine (pH 8.5, 37°C, recombinant AtsPLA2-alpha, substrate above critical micelle concentration or in presence of 2 M NaCl) [Mansfeld 2007]; 3.86 s-1 for 1,2-diheptanoyl-sn-glycero-3-phosphocholine (pH 8.5, 37°C, recombinant AtsPLA2-alpha) [Mansfeld 2007]; 4.38 s-1 for 1,2-dioctanoyl-sn-glycero-3-phosphocholine (pH 8.5, 37°C, recombinant AtsPLA2-alpha) [Mansfeld 2007]
Specific activity in Arabidopsis thaliana: substrate application in micelles [Mansfeld 2007]; 5.9 µmol/min/mg (purified recombinant AtsPLA2-alpha, substrate 1,2-diheptanoyl-sn-glycero-3-phosphocholine) [Mansfeld 2007]; 9.9 µmol/min/mg (purified recombinant AtsPLA2-alpha, substrate 1,2-dioleoyl-sn-glycero-3-phosphoserine) [Mansfeld 2007]; 14.4 µmol/min/mg (purified recombinant AtsPLA2-alpha, substrate 1,2-dioctanoyl-sn-glycero-3-phosphocholine) [Mansfeld 2007]; 15.3 µmol/min/mg (purified recombinant AtsPLA2-alpha, substrate 1,2-dioleoyl-sn-glycero-3-phosphorac-(1-glycerol)) [Mansfeld 2007]; 15.6 µmol/min/mg (purified recombinant AtsPLA2-alpha, substrate 1,2-dioleoyl-sn-glycero-3-phosphoethanolamine) [Mansfeld 2007]; 16.5 µmol/min/mg (purified recombinant AtsPLA2-alpha, substrate 1-palmitoyl-2-oleoyl-sn-glycero-3-phosphocholine) [Mansfeld 2007]; 16.7 µmol/min/mg (purified recombinant AtsPLA2-alpha, substrate 1,2-dioleoyl-sn-glycero-3-phosphocholine) [Mansfeld 2007]; 17.8 µmol/min/mg (purified recombinant AtsPLA2-alpha, substrate 1-oleoyl-2-stearoyl-sn-glycero-3-phosphocholine) [Mansfeld 2007]; 18 µmol/min/mg (purified recombinant AtsPLA2-alpha, substrate 1-oleoyl-2-palmitoyl-sn-glycero-3-phosphocholine) [Mansfeld 2007]; 19.5 µmol/min/mg (purified recombinant AtsPLA2-alpha, substrate 1,2-dilinoleoyl-sn-glycero-3-phosphocholine) [Mansfeld 2007]; 20.6 µmol/min/mg (purified recombinant AtsPLA2-alpha, substrate 1,2-dipalmitoyl-sn-glycero-3-phosphocholine) [Mansfeld 2007]; 25.3 µmol/min/mg (purified recombinant AtsPLA2-alpha, substrate 1-palmitoyl-2-linoleoyl-sn-glycero-3-phosphocholine) [Mansfeld 2007]; 27.3 µmol/min/mg (purified recombinant AtsPLA2-alpha, substrate 1,2-dimyristoyl-sn-glycero-3-phosphocholine) [Mansfeld 2007]; 29.3 µmol/min/mg (purified recombinant AtsPLA2-alpha, substrate 1,2-dilauroyl-sn-glycero-3-phosphocholine) [Mansfeld 2007]; 35.5 µmol/min/mg (purified recombinant AtsPLA2-alpha, substrate 1,2-didecanoyl-sn-glycero-3-phosphocholine) [Mansfeld 2007]
Function in Arabidopsis thaliana: physiological function (the enzyme has important physiological roles in the repair of peroxidized cell membranes, and in the activation of NADPH oxidase type 2) [Fisher 2018]
Localisation in Arabidopsis thaliana: chloroplast [Holk 2002]; cytosol (after expression in Nicotiana tabacum leaves) [Holk 2002]; extracellular [Ryu 2005, Mansfeld 2007]; cytosol [Fisher 2018]
Source tissue in Arabidopsis thaliana: flower [Bahn 2003, Holk 2002, Ryu 2005]; root [Holk 2002, Ryu 2005]; shoot [Holk 2002]; leaf [Ryu 2005]; not found in siliques [Ryu 2005]; stem [Ryu 2005]
Post-translational modification in Arabidopsis thaliana: sequence contains a N-terminal signal peptide of 20 amino acids [Ryu 2005]
Subunits in Arabidopsis thaliana: x * 16000, SDS-PAGE, x * 16310, calculated for immature enzyme, x * 14169, calculated for mature form [Ryu 2005]
Molecular weight in Arabidopsis thaliana: 17500 Da (calculated from amino acid sequence) [Bahn 2003]; 14169 Da (x * 16000, SDS-PAGE, x * 16310, calculated for immature enzyme, x * 14169, calculated for mature form) [Ryu 2005]; 16000 Da (x * 16000, SDS-PAGE, x * 16310, calculated for immature enzyme, x * 14169, calculated for mature form) [Ryu 2005]; 16310 Da (x * 16000, SDS-PAGE, x * 16310, calculated for immature enzyme, x * 14169, calculated for mature form) [Ryu 2005]
pH optimum in Arabidopsis thaliana: 8 [Bahn 2003]; 7 [Holk 2002]; 8.5-9 [Mansfeld 2007]
pH range in Arabidopsis thaliana: 6-9 (about 80% of maximum activity) [Ryu 2005]; 9-11 [Ryu 2005]; 6.5-10.5 (activity range, no activity below pH 6.5 and above pH 10.5, pH profile, overview) [Mansfeld 2007]
Temperature optimum in Arabidopsis thaliana: 30-40 °C [Mansfeld 2007]
Temperature range in Arabidopsis thaliana: 20-75 °C (activity range, temperature profile, overview) [Mansfeld 2007]
pI in Arabidopsis thaliana: 8.25 (calculated from amino acid sequence) [Bahn 2003]
Thermal stability in Arabidopsis thaliana: 100 °C (5 min, 76% residual activity) [Ryu 2005]
Cloning in Arabidopsis thaliana: expressed in Nicotiana tabacum leaves [Holk 2002]; expression of AtsPLA2-alpha in Escherichia coli strain Bl21(DE3) in inclusion bodies [Mansfeld 2007]
Purification in Arabidopsis thaliana: recombinant AtsPLA2-alpha solubilized from Escherichia coli strain Bl21(DE3) inclusion bodies to homogeneity by gel filtration and anion exchange chromatography [Mansfeld 2007]
Renaturation in Arabidopsis thaliana: recombinant AtsPLA2-alpha from Escherichia coli strain Bl21(DE3) inclusion bodies by 6 M guanidine hydrochloride followed by renaturation [Mansfeld 2007]
Names used in Arabidopsis thaliana: AtsPLA2-gamma [Bahn 2003]; Ats-PLA2-alpha [Ryu 2005]; AtsPLA2-alpha [Mansfeld 2007]; secretory phospholipase A2-alpha [Mansfeld 2007]; aiPLA2 [Fisher 2018]; peroxiredoxin 6 [Fisher 2018]; Prdx6 [Fisher 2018]

References:
[Akiba 1998] Akiba, S.; Dodia, C.; Chen, X.; Fisher, A.B. Characterization of acidic Ca2+-independent phospholipase A2 of bovine lung (1998), Comp. Biochem. Physiol. B, 120, 393-404.
[Yang 1996] Yang, H.C.; Farooqui, A.A.; Horrocks, L.A. Characterization of plasmalogen-selective phospholipase A2 from bovine brain (1996), Adv. Exp. Med. Biol., 416, 309-313.
[Hada 1993] Hada, S.; Fujii, S.; Inoue, S.; Ikeda, K.; Teshima, K. Hydrolysis of micellar diheptanoylphosphatidylcholine catalyzed by bovine pancreatic phospholipase A2: Kinetic characterization of group I and II enzymes (1993), J. Biochem., 113, 13-18.
[Paglin 1993] Paglin, S.; Roy, R.; Polgar, P. Characterization of hormonally regulated and particulate-associated phospholipase A2 from bovine endothelial cells (1993), J. Biol. Chem., 268, 11697-11702.
[Hanasaki 1992] Hanasaki, K.; Arita, H. Purification and characterization of a high-affinity binding protein for pancreatic-type phospholipase A2 (1992), Biochim. Biophys. Acta, 1127, 233-241.
[Donne-Op den Kelder 1983] Donne-Op den Kelder, G.M.; de Haas, G.H.; Egmond, M.R. Localization of the second calcium ion binding site in porcine and equine phospholipase A2 (1983), Biochemistry, 22, 2470-2478.
[Bahn 2003] Bahn, S.C.; Lee, H.Y.; Kim, H.J.; Ryu, S.B.; Shin, J.S. Characterization of Arabidopsis secretory phospholipase A2-gamma cDNA and its enzymatic properties (2003), FEBS Lett., 553, 113-118.
[Shin 2002] Shin, H.S.; Chin, M.R.; Kim, J.S.; Chung, J.H.; Ryu, C.K.; Jung, S.Y.; Kim, D.K. Purification and characterization of a cytosolic, 42-kDa and Ca2+-dependent phospholipase A2 from bovine red blood cells: its involvement in Ca2+-dependent release of arachidonic acid from mammalian red blood cells (2002), J. Biol. Chem., 277, 21086-21094.
[Sekar 2003] Sekar, K.; Vaijayanthi Mala, S.; Yogavel, M.; Velmurugan, D.; Poi, M.J.; Vishwanath, B.S.; Gowda, T.V.; Jeyaprakash, A.A.; Tsai, M.D. Crystal structures of the free and anisic acid bound triple mutant of phospholipase A2 (2003), J. Mol. Biol., 333, 367-376.
[Farooqui 2000] Farooqui, A.A.; Ong, W.Y.; Horrocks, L.A.; Farooqui, T. Brain cytosolic phospholipase A2: localization, role, and involvement in neurological diseases (2000), Neuroscientist, 6, 169-180.
[Holk 2002] Holk, A.; Rietz, S.; Zahn, M.; Quader, H.; Scherer, G.F.E. Molecular identification of cytosolic, patatin-related phospholipases A from Arabidopsis with potential functions in plant signal transduction (2002), Plant Physiol., 130, 90-101.
[Rose 2006] Rose, T.M.; Prestwich, G.D. Fluorogenic phospholipids as head group-selective reporters of phospholipase A activity (2006), ACS Chem. Biol., 1, 83-92.
[Ryu 2005] Ryu, S.B.; Lee, H.Y.; Doelling, J.H.; Palta, J.P. Characterization of a cDNA encoding Arabidopsis secretory phospholipase A2-alpha, an enzyme that generates bioactive lysophospholipids and free fatty acids (2005), Biochim. Biophys. Acta, 1736, 144-151.
[Mansfeld 2007] Mansfeld, J.; Ulbrich-Hofmann, R. Secretory phospholipase A2-alpha from Arabidopsis thaliana: functional parameters and substrate preference (2007), Chem. Phys. Lipids, 150, 156-166.
[Kanaujia 2008] Kanaujia, S.P.; Sekar, K. Structures and molecular-dynamics studies of three active-site mutants of bovine pancreatic phospholipase A2 (2008), Acta Crystallogr. Sect. D, 64, 1003-1011.
[Burke 2009a] Burke, J.E.; Dennis, E.A. Phospholipase A2 biochemistry (2009), Cardiovasc. Drugs Ther., 23, 49-59.
[Nirmal 2008] Nirmal, N.; Praba, G.O.; Velmurugan, D. Modeling studies on phospholipase A2-inhibitor complexes (2008), Indian J. Biochem. Biophys., 45, 256-262.
[Fisher 2018] Fisher, A.B. The phospholipase A2 activity of peroxiredoxin 6 (2018), J. Lipid Res., 59, 1132-1147 .
[Seroussi 2018] Seroussi, E.; Blum, S.E.; Krifucks, O.; Lavon, Y.; Leitner, G. Application of pancreatic phospholipase A2 for treatment of bovine mastitis (2018), PLoS ONE, 13, e0203132 .